probable toxin transporter (PA4143); also called cyaB; cvaB

Organism: Pseudomonas aeruginosa PAO1
Location: Cytoplasmic Membrane
General function: proteolysis, transmembrane transport, transport
Specific function: peptidase activity, ATPase activity, ATPase activity, coupled to transmembrane movement of substances, ATP binding

Gene Ontology:
Component: integral component of membrane
Function: peptidase activity; ATPase activity; ATPase activity, coupled to transmembrane movement of substances; ATP binding
Process: proteolysis; transmembrane transport; transport